Organism: Homo sapiens
Source: ICELLNET, functional category of intercellular communication
Parent category: ligand

Members (5):
- IGFBP7, IGFBPL1, INS, LEP, WFIKKN2

Category: growth factor insulin family